Operon: hlyE
Organism: Escherichia coli K-12 MG1655
Source: RegulonDB 14.5
Location: 1229483-1230394, reverse strand
Promoter sequences: the transcription start is the capital letter

Genes in order:
1. hlyE (b1182): hemolysin E

Transcription units:
- hlyE, from promoter hlyEp, start -72 from hlyE, sequence tatcatattaatagaaataaagacattgacgcatcccgcccggctaactatgaattagatGaagtaaaatttattaatagt; activated by DksA-ppGpp, H-NS, SlyA, FNR, CRP-cyclic-AMP; repressed by H-NS, Fis. Strong evidence, PMID 8861216, 32849447, 15208313, 10027972, 17892462, 14996792, 15813739.
